MNXR130062: aldose reductase

Reaction: NADH + 4-Bromobenzaldehyde + H(+) = 4-Bromobenzyl alcohol + NAD(+)
Mass and charge balanced.
Compounds:
- NADH (MNXM10; chebi:57945), C21H27N7O14P2, charge -2, SMILES NC(=O)C1=CN([C@@H]2O[C@H](COP(=O)([O-])OP(=O)([O-])OC[C@H]3O[C@@H](N4C=NC5=C4N=CN=C5N)[C@H](O)[C@@H]3O)[C@@H](O)[C@H]2O)C=CC1
- 4-Bromobenzaldehyde (MNXM163679; sabiorkM:20797), C7H5BrO, charge 0, SMILES O=CC1=CC=C(Br)C=C1
- H(+) (MNXM1; mnx:PROTON), H, charge 1, SMILES [H+]
- 4-Bromobenzyl alcohol (MNXM164289; sabiorkM:25856), C7H7BrO, charge 0, SMILES OCC1=CC=C(Br)C=C1
- NAD(+) (MNXM8; chebi:57540), C21H26N7O14P2, charge -1, SMILES NC(=O)C1=CC=C[N+]([C@@H]2O[C@H](COP(=O)([O-])OP(=O)([O-])OC[C@H]3O[C@@H](N4C=NC5=C4N=CN=C5N)[C@H](O)[C@@H]3O)[C@@H](O)[C@H]2O)=C1
EC numbers: 1.1.1.21 (aldose reductase)

The same reaction in each source database:
- SABIO-RK 10810: NADH + H+ + 4-Bromobenzaldehyde = NAD+ + 4-Bromobenzyl alcohol
